PAX6 (paired box 6)
Homo sapiens, OmniPath curated transcription factor targets

Targets, with the resources that list them (13):
- DAP (death associated protein): KEGG
- FABP7 (fatty acid binding protein 7): CollecTRI, DoRothEA, ExTRI, TRRUST; PMID 16237179, 22583899
- GCG (glucagon): CollecTRI, DoRothEA, ExTRI, JASPAR, NTNU.Curated, SIGNOR, TRRUST; PMID 10094478, 10319322, 10506141, 10862760, 10938089, 11457839, 11707457, 11773447 and 16 more
- GK (glycerol kinase): KEGG
- ITGA5 (integrin subunit alpha 5): CollecTRI, DoRothEA, RegNetwork, TFe, TRED, TRRUST; PMID 10954416
- ITGB1 (integrin subunit beta 1): CollecTRI, DoRothEA, RegNetwork, TFe, TRED, TRRUST; PMID 10954416
- KRT12 (keratin 12): CollecTRI, DoRothEA, ExTRI, GEREDB, Pavlidis2021, RegNetwork, TRED, TRRUST; PMID 10079137, 27818314, 9856765
- MET (MET proto-oncogene, receptor tyrosine kinase): CollecTRI, DoRothEA, ExTRI, Pavlidis2021, ReMap, TRRUST; PMID 19651775
- MMP2 (matrix metallopeptidase 2): CollecTRI, DoRothEA, DoRothEA-A, ExTRI, PAZAR, TFe, TRRUST; PMID 17047041
- PCSK1 (proprotein convertase subtilisin/kexin type 1): CollecTRI, DoRothEA, ExTRI, GEREDB, HOCOMOCO, Pavlidis2021, SIGNOR, TRRUST; PMID 19034419, 23056534, 24047795
- PDHX (pyruvate dehydrogenase complex component X): CollecTRI, DoRothEA, RegNetwork, TRED, TRRUST; PMID 12783165
- PROX1 (prospero homeobox 1): CollecTRI, DoRothEA, GEREDB, Pavlidis2021, TRRUST; PMID 11554737, 12128206, 26138486
- SIX3 (SIX homeobox 3): CollecTRI, DoRothEA, ExTRI, Pavlidis2021, TRRUST; PMID 11554737, 12072567
